Pathway figure: Alzheimer's disease pathway modified from the KEGG database [29]
Paper: Unveiling mitochondria as central components driving cognitive decline in alzheimer's disease through cross-transcriptomic analysis of hippocampus and entorhinal cortex microarray datasets. Pajaree Sonsungsan, et al. Heliyon. 2024 Oct 30;10(20). PMC11534180, F11
Automatic matches of the figure's words to Homo sapiens gene names (unchecked): APP, RTN4, RTN3, IDE, ACD, ABO, MCU, SNCA, LPL, FADD, BID, BED, CASP9, CASP3, CASP12, ATF6, TRAF2, ELF2, ATF4, TNF, CDK5, APC, TUBB, MT-CO2, MTOR, ATG101, ULK1, ATG13, NRBF2, INS, INSR

Caption: Alzheimer's disease pathway modified from the KEGG database [29]. The protein marked in green indicated the significant DEGs in the current study
